Reaction: H2O + (7-methoxycoumarin-4-yl)acetyl-Arg-Pro-Pro-Gly-Phe-Ser-Ala-Phe-Lys-(2,4-dinitrophenyl) <-> Unknown (SABIO-RK)
MetaNetX Reaction: MNXR131441

Homo sapiens: endothelin-converting enzyme 1 (EC 3.4.24.71), ECE2 (P0DPD6). Source: Characterization of endothelin-converting enzyme-2. Implication for a role in the nonclassical processing of regulatory peptides (PMID 12560336).
  - H2O + (7-methoxycoumarin-4-yl)acetyl-Arg-Pro-Pro-Gly-Phe-Ser-Ala-Phe-Lys-(2,4-dinitrophenyl) => Unknown + Unknown; rate law Michaelis-Menten; recombinant; pH 5.5, 37 °C; kcat 6.9 ± 0.4 s^-1, concentration((7-methoxycoumarin-4-yl)acetyl-Arg-Pro-Pro-Gly-Phe-Ser-Ala-Phe-Lys-(2,4-dinitrophenyl)) 2e-07 to 0.0001 M, Km((7-methoxycoumarin-4-yl)acetyl-Arg-Pro-Pro-Gly-Phe-Ser-Ala-Phe-Lys-(2,4-dinitrophenyl)) 8.7e-06 ± 7e-07 M, kcat/Km((7-methoxycoumarin-4-yl)acetyl-Arg-Pro-Pro-Gly-Phe-Ser-Ala-Phe-Lys-(2,4-dinitrophenyl)) 7.9e+05 M^-1 s^-1, concentration(unknown compound) 5e-10 to 3e-09 M